Disease: Crohn disease
Species: Homo sapiens
Database: PhosphoSitePlus disease-associated sites

Proteins with decreased modification (1):
- RIPK2 (receptor interacting serine/threonine kinase 2): Y474-p decreased; PMID 21123652
